Complex: Cohesin complex, incomplete (Stag3, Sycp3)
Organism: Mus musculus
Source: CORUM 5.0

Subunits:
Stag3
Sycp3